# (Gal)2 (GlcNAc)2 (S)2
KEGG glycan G06780

## Properties
- Mass: 908.8
- Composition: (Gal)2 (GlcNAc)2 (S)2

## Cross-references
- CCSD
- GlyTouCan: G80016QC
- JCGGDB: JCGG-STR012705
